(3R,6E)-Nerolidol (cpd20993) in ModelSEED biochemistry

formula C15H26O, charge 0, mass 222.0; SMILES C=CC(C)(O)CC/C=C(\C)CCC=C(C)C; InChIKey FQTLCLSUCSAZDY-GOFCXVBSSA-N

Synonyms: (3R)-(E)-nerolidol; (3R)-(6E)-nerolidol; (3R,6E)-3,7,11-trimethyldodeca-1,6,10-trien-3-ol; (E)-nerolidol

KEGG C19746; MetaCyc CPD-8843; ChEBI 59959

Formed in:
- H2O + Farnesyldiphosphate => PPi + (3R,6E)-Nerolidol (rxn16460, EC 4.2.3.49)
Consumed in:
- NADPH + O2 + H+ + (3R,6E)-Nerolidol => 2 H2O + NADP + (3E)-4,8-dimethyl-1,3,7-nonatriene + 1-buten-3-one (rxn25037, EC 1.14.13.-)
- NADP + (3R,6E)-Nerolidol <=> NADPH + H+ + 2-trans,6-trans-Farnesal (rxn35726, EC 1.1.1.71)
- NAD + (3R,6E)-Nerolidol <=> NADH + H+ + 2-trans,6-trans-Farnesal (rxn35727, EC 1.1.1.71)
- NADP + (3R,6E)-Nerolidol => NADPH + 3 H+ + artemisinic aldehyde (rxn36082, EC 1.1.1.71)
- NAD + (3R,6E)-Nerolidol => NADH + 3 H+ + artemisinic aldehyde (rxn36083, EC 1.1.1.71)
- NADP + (3R,6E)-Nerolidol => NADPH + H+ + (11R)-dihydroartemisinic aldehyde (rxn36088, EC 1.1.1.71)
- NAD + (3R,6E)-Nerolidol => NADH + H+ + (11R)-dihydroartemisinic aldehyde (rxn36089, EC 1.1.1.71)